Text mining of the figure suggests these Homo sapiens genes: MALAT1, GRIN1, GRIN2A, GRIN2B, GRIN2C, GRIN2D, GRIN3A, GRIN3B, PRKAR1A, PRKAR1B, PRKAR2A, PRKAR2B, PRKACA, PRKACB, PRKACG, RIMS1, CALM1, CALM2, CALM3, KRIT1, CAMKMT, MDH1, HSD17B12, GRIK1, GRIA1, ATP8A2, ADCY1, LINC01587, PLAAT1, BDNF, BDNF-AS, NTRK2, CAMK4, CREB1, CREB3, CREB5, CREB3L1, CREB3L2, CREB3L3, CREB3L4, CREM, ATF1, ATF2, FMR1

Caption: ACC pre-LTP and post-LTP. Two forms of LTP (pre and post) can be observed in the ACC. Presynaptic enhancement of vesicle formation, pool size, and neurotransmitter release probability lead to more readily available agonists of ionotropic glutamate receptors in the synaptic cleft. This can quickly saturate postsynaptic receptors leading to increased calcium influx through the postsynaptic membrane. GluK1-containing kainate receptors (KARs) and ligand-voltage-gated calcium channels (L-VGCCs) allow for the influx of Ca2+, which activates calmodulin (CaM). Activation of adenylyl cyclase 1 (AC1) by CaM leads to cAMP and protein kinase A (PKA), which enhances vesicle fusion. Regulating synaptic membrane exocytosis protein 1 (RIM1) together with SCRAPPER, a synapse-localized E3 ubiquitin ligase can upregulate synaptic vesicle release. In addition, activity of the HCN channel with cAMP is believed to modulate the spontaneous release of neurotransmitters. Post-LTP requires the activation of postsynaptic NMDARs, which through the influx of Ca2+ can activate the CaMKIV, which activates the cAMP response element-binding protein (CREB). Once activated by cAMP, PKA upregulates the insertion of Ca2+ permeable AMPARs to the membrane surface and phosphorylates CREB leading to increased protein synthesis of PKMζ, fragile x mental retardation protein (FMRP), and brain-derived neurotrophic factor (BDNF). BDNF interacts with presynaptic and postsynaptic TrkB receptors and contributes to LTP via the AC1-PKA pathway. De novo synthesis of proteins contributes to increased survival, synaptic plasticity, and neuronal growth, which can persist over a long period of time. As with the importance of PKA, activation of AC1 is also critical for the maintenance of post-LTP.
Paper: Synaptic Plasticity in the Pain-Related Cingulate and Insular Cortex. Jung-Hyun Alex Lee, et al. Biomedicines. 2022 Nov;10(11):2745. PMC9687873, F3
Pathway figure: Synaptic Plasticity in the Pain-Related Cingulate and Insular Cortex
